A KEGG ortholog group

Reactions catalysed:
- Sphingomyelin + H2O <=> N-Acylsphingosine + Choline phosphate (R02541)

Pathways:
- Sphingolipid metabolism (map00600)
- Metabolic pathways (map01100)

Functional classification:
- Enzymes > 3. Hydrolases > 3.1  Acting on ester bonds > 3.1.4  Phosphoric-diester hydrolases > 3.1.4.12  this ortholog

This ortholog is sphingomyelin phosphodiesterase.
KEGG ortholog K01117
Symbol: sph
EC: 3.1.4.12

Cross-references:
- GO: 0004767
